# Synaptojanin-1 (SYNJ1, UniProt O43426)

Organism: Homo sapiens
EC: 3.1.3.36

## Function
Inositol 5-phosphatase which has a role in clathrin-mediated endocytosis.

## Reactions catalysed
PIP(18:1(9Z)/16:0) + Water => PI(16:0/18:1(9Z)) + Phosphate
PIP[4](16:0|18:1(9z)) + Water => PI(16:0/18:1(9Z)) + Phosphate
PIP2(16:0/18:1(9Z)) + Water => PIP(18:1(9Z)/16:0) + Phosphate
PIP3(16:0/18:1(9Z)) + Water => PIP2(16:0/18:1(9Z)) + Phosphate
PIP2[4,5](16:0|18:1(9z)) + Water => PIP[4](16:0|18:1(9z)) + Phosphate
PIP[5](16:0|18:1(9z)) + Water => PI(16:0/18:1(9Z)) + Phosphate
PIP[4'](16:0/18:1(9Z)) + Water => PI(16:0/18:1(9Z)) + Phosphate
PIP2[4,5](16:0/18:1(9Z))  + Water => PIP[4'](16:0/18:1(9Z)) + Phosphate
PIP[5'](16:0/18:1(9Z)) + Water => PI(16:0/18:1(9Z)) + Phosphate

## Reactions it takes part in
Synaptojanin-1 => Acetomenaphthone